Peptidoglycan recycling in Tolumonas auensis (strain DSM 9187 / NBRC 110442 / TA 4)

Class: Cell wall biogenesis

Member: Beta-hexosaminidase, gene nagZ (Tola_1542), UniProt C4LEY6, EC 3.2.1.52
  Hydrolysis of terminal non-reducing N-acetyl-D-hexosamine residues in N-acetyl-beta-D-hexosaminides.
  Location: Cytoplasm
  Function: Plays a role in peptidoglycan recycling by cleaving the terminal beta-1,4-linked N-acetylglucosamine (GlcNAc) from peptide-linked peptidoglycan fragments, giving rise to free GlcNAc, anhydro-N-acetylmuramic acid and anhydro-N-acetylmuramic acid-linked peptides.
  Evidence for the pathway: by sequence model
